Curated chemical-gene interactions, Comparative Toxicogenomics Database
Organism: Pan troglodytes

Interactions in context:
- the compound promotes the reaction [CYP3A4 protein results in increased oxidation of 7-benzyloxy-4-trifluoromethylcoumarin] (PMID 19299527)

Compound: Temazepam (MeSH D013693)
